Pathway figure: Glycoprotein ERQC/ERAD system in mammalian cells
Paper: Folding and Quality Control of Glycoproteins. Tadashi Suzuki, et al. Reference Module in Chemistry, Molecular Sciences and Chemical Engineering. 2020 :B978-0-12-409547-2.14947-9. PMC7258711, Fig. 3
Candidate Homo sapiens genes, from OCR of the figure and alias matching: LMAN1, CANX, CALR, LMAN2, ERLEC1, NGLY1

Caption: Glycoprotein ERQC/ERAD system in mammalian cells. Immediately after transfer of the N-glycan to the nascent polypeptide by OST, the non-reducing end Glc is removed by the action of α-glucosidase I. That reaction is followed by the action of α-glucosidase II, which removes the middle Glc residue, thus generating the mono-glucosylated core glycan. Calnexin (CNX) or calreticulin (CRT), depending upon the accessibility to the location of the glycan, are associated with the mono-glucosylated glycan. This interaction affords time for the proteins to mature with the aid of various lumenal chaperones. At the same time, the CNX/CRT-binding protein, ERp57, provides assistance in forming the correct disulfide bond while being associated with CNX/CRT. When α-glucosidase II removes the final glucose, the glycoprotein dissociates from CNX/CRT. The protein then either (A) leaves the ER, if it is folded properly or forms the correct complex to acquire a functional conformation, or (B) is recognized, and reglucosylated by UDP-glucose:glycoprotein glycoprotein glucosyltransferase (UGGT), if the protein is partially malfolded, thus permitting it to reenter another CNX/CRT cycle, or (C) is retrotranslocated from the ER into the cytosol for degradation (ERAD), if the protein folding state is not recognized by UGGT. The (C) process is guided by the trimming of α1,2-linked mannose residues by EDEM1/3/MAN1B1/Golgi α-mannosidase I, and the recognition of the exposed α1,6-linked mannose by OS-9/XTP-3B. In pathway (A), lectins such as ERGIC-53 serve as a cargo receptor to facilitate the exit of glycoproteins to their respective destination. Glycoproteins without the correct processing of N-glycans can sometimes still exit the ER; in such cases there are several back-up systems to correct the problem. For example, VIP36 may return proteins with immature glycans back to the ER to allow them more time to fold properly, or endo-α-1,2-mannosidase (not shown in this figure) may remove the improper Glc residue(s) and the first mannose of the A branch, to assist N-glycans to mature correctly. In pathway (C), aberrant glycoproteins, which are disposed of into the cytosol through retrotranslocation-specific channels (“retrotranslocons”), are recognized by an SCFFbs ubiquitin ligase complex for polyubiquitination or are deglycosylated by PNGase, and the proteins are ultimately degraded by 26S proteasomes. Note that a part of this scheme is still hypothetical and not all the processes have been unequivocally confirmed. For more details, see the text.
